N(1),N(11)-diethylnorspermine
Homo sapiens, Comparative Toxicogenomics Database, MeSH C059685

N(1),N(11)-diethylnorspermine results in increased expression of protein:
- CDKN1A, MDM2 (PMID 15546879)

N(1),N(11)-diethylnorspermine results in decreased activity of protein:
- ODC1 (PMID 19576191)

N(1),N(11)-diethylnorspermine results in increased activity of protein:
- SAT1 (PMID 19576191)

N(1),N(11)-diethylnorspermine results in increased expression of mRNA:
- SAT1 (PMID 16637064)

Interactions in context:
- N(1),N(11)-diethylnorspermine promotes the reaction [Fluorouracil results in increased cleavage of and results in increased activity of CASP9 protein] (PMID 15546879)
- TP53 protein inhibits the reaction [N(1),N(11)-diethylnorspermine promotes the reaction [Fluorouracil results in increased cleavage of and results in increased activity of CASP9 protein]] (PMID 15546879)
- N(1),N(11)-diethylnorspermine promotes the reaction [Fluorouracil results in decreased expression of CCNA2 protein] (PMID 15546879)
- TP53 protein inhibits the reaction [N(1),N(11)-diethylnorspermine promotes the reaction [Fluorouracil results in decreased expression of CCNA2 protein]] (PMID 15546879)
- N(1),N(11)-diethylnorspermine promotes the reaction [Fluorouracil results in decreased expression of CCNB1 protein] (PMID 15546879)
- TP53 protein inhibits the reaction [N(1),N(11)-diethylnorspermine promotes the reaction [Fluorouracil results in decreased expression of CCNB1 protein]] (PMID 15546879)
- Fluorouracil promotes the reaction [N(1),N(11)-diethylnorspermine results in increased expression of CDKN1A protein] (PMID 15546879)
- TP53 protein promotes the reaction [Fluorouracil promotes the reaction [N(1),N(11)-diethylnorspermine results in increased expression of CDKN1A protein]] (PMID 15546879)
- TP53 protein promotes the reaction [N(1),N(11)-diethylnorspermine results in increased expression of CDKN1A protein] (PMID 15546879)
- N(1),N(11)-diethylnorspermine promotes the reaction [Fluorouracil results in increased expression of FAS protein] (PMID 15546879)
- TP53 protein promotes the reaction [N(1),N(11)-diethylnorspermine promotes the reaction [Fluorouracil results in increased expression of FAS protein]] (PMID 15546879)
- Fluorouracil promotes the reaction [N(1),N(11)-diethylnorspermine results in increased expression of MDM2 protein] (PMID 15546879)
- TP53 protein promotes the reaction [Fluorouracil promotes the reaction [N(1),N(11)-diethylnorspermine results in increased expression of MDM2 protein]] (PMID 15546879)
- TP53 protein promotes the reaction [N(1),N(11)-diethylnorspermine results in increased expression of MDM2 protein] (PMID 15546879)
- [N(1),N(11)-diethylnorspermine co-treated with Fluorouracil] affects the localization of NFKB1 protein (PMID 16637064)
- [N(1),N(11)-diethylnorspermine co-treated with Fluorouracil] results in decreased expression of [NFKB1 protein binds to RELA protein] (PMID 16637064)
- [N(1),N(11)-diethylnorspermine co-treated with Fluorouracil] results in decreased expression of NFKBIA protein (PMID 16637064)
- NFKBIA protein affects the reaction [Cycloheximide promotes the reaction [N(1),N(11)-diethylnorspermine results in increased expression of SAT1 mRNA]] (PMID 16637064)
- [Cycloheximide co-treated with N(1),N(11)-diethylnorspermine] promotes the reaction [RELA protein binds to SAT1 promoter] (PMID 16637064)
- [N(1),N(11)-diethylnorspermine co-treated with Fluorouracil] affects the localization of RELA protein (PMID 16637064)
- Cycloheximide promotes the reaction [N(1),N(11)-diethylnorspermine results in increased expression of SAT1 mRNA] (PMID 16637064)
- Dactinomycin inhibits the reaction [N(1),N(11)-diethylnorspermine results in increased expression of SAT1 mRNA] (PMID 16637064)
- [Fluorouracil co-treated with N(1),N(11)-diethylnorspermine] results in increased expression of SAT1 mRNA (PMID 17237273)
- [Fluorouracil co-treated with N(1),N(11)-diethylnorspermine] results in increased expression of SAT1 protein (PMID 16510598, 17237273)
- [N(1),N(11)-diethylnorspermine co-treated with Fluorouracil] results in increased expression of SAT1 mRNA (PMID 16637064)
- [Oxaliplatin co-treated with N(1),N(11)-diethylnorspermine] results in increased expression of SAT1 mRNA (PMID 17237273)
- [Oxaliplatin co-treated with N(1),N(11)-diethylnorspermine] results in increased expression of SAT1 protein (PMID 16510598, 17237273)
- N(1),N(11)-diethylnorspermine promotes the reaction [Fluorouracil results in increased expression of TP53 protein] (PMID 15546879)

Effects on cell and tissue processes:
- N(1),N(11)-diethylnorspermine results in decreased cell population proliferation, in HT29 Cells (PMID 7656239)
